Pathway figure: TLR4 signaling modes and outcomes
Paper: TLR4 endocytosis and endosomal TLR4 signaling are distinct and independent outcomes of TLR4 activation. Thomas E Schultz, et al. EMBO Rep. 2025 May;26(10). PMC12116916, F8
Possible Homo sapiens genes, matched automatically to the figure's text: TLR4, SYK, PLCG2, MAL, MYD88, RIPK1, TBK1

Caption: Building on existing knowledge of TLR4 signaling, the data presented here revise current understanding of TLR4 signaling. TLR4 endocytosis is initiated upon TLR4 ligand-driven TLR4 activation. In case of the TLR4 ligand LPS, GPI-anchored membrane-bound CD14 (mCD14) (Zanoni et al, 2011), or soluble CD14 (sCD14) with lower efficiency (Tsukamoto et al, 2018), are required to transfer LPS to TLR4. In contrast, the synthetic agonist 1Z105 activates TLR4 independent of CD14 (Rajaiah et al, 2015). TLR4 endocytosis is dependent on TLR4 TIR domain activity (Figs. 3 and 4), but does not require TLR signaling adaptors MAL, MyD88, TRAM, TRIF (Rajaiah et al, 2015; Zanoni et al, 2011) (Fig. 5; Appendix Figs. S2 and S7), or BCAP (Fig. 5). Instead, E1 and E2 ubiquitination enzyme activity, independent of ubiquitination events that regulate canonical TLR4 signaling pathways, are required for TLR4 endocytosis (Fig. 6). PLCγ2 and SYK activity contributes to TLR4 endocytosis (Chiang et al, 2012; Zanoni et al, 2011) (Fig. 7; Appendix Fig. S10), and TLR4 activity regulates cellular PLCγ2 protein levels (Fig. EV3). Endocytosed TLR4 is directed towards degradation (Husebye et al, 2006) (Fig. 1). TLR4-MAL-MyD88 signaling activated at the cell surface (Latz et al, 2002) results in expression of pro-inflammatory cytokines (Kawai et al, 1999) among other cellular responses to exogenous and endogenous danger signals. CD14 is required for activation of TLR4-MAL-MyD88 signaling at low but not high LPS concentrations (Zanoni et al, 2011) with both mCD14 and sCD14 able to promote surface TLR4 activation (Frey et al, 1992; Wright et al, 1990). In contrast, the small molecule 1Z105 activates TLR4 independent of CD14 (Hayashi et al, 2014). TLR4 endocytosis negatively regulates TLR4-MAL-MyD88 signaling, thereby curbing pro-inflammatory outputs of TLR4 activation (Husebye et al, 2006; Latz et al, 2002). TLR4-MAL-MyD88 and TLR4-TRAM-TRIF signaling occur in parallel, and the latter is not reliant on TLR4 surface expression or TLR4 endocytosis (Figs. 1 and EV1). In the case of LPS, cellular uptake and trafficking requires mCD14 (Wright et al, 1990), but not sCD14 (Jacque et al, 2006; Tapping and Tobias, 1997), to deliver LPS to endosomes (Vasudevan et al, 2022). CD14 undergoes endocytosis with contributions by PLC and ubiquitination enzyme activity (Appendix Figs. S9 and S10), trafficking bound LPS into the cell (Kitchens and Munford, 1998; Kitchens et al, 1998) and transferring it to endosomal TLR4. This results in TLR4-TRAM-TRIF signaling and TBK1/IKKe activation that promotes type I IFN expression (Fig. 2). In addition, TRIF and RIPK1 promote prolonged NF-κB activation (Cusson-Hermance et al, 2005; Sato et al, 2003). As LPS is a cell-impermeable molecule (Guerville and Boudry, 2016), the requirement for mCD14 for TLR4-TRAM-TRIF signaling cannot be overridden by high LPS concentrations (Lloyd-Jones et al, 2008) or complexing with sCD14 (Saito et al, 2000). In contrast to LPS, 1Z105 does not require CD14 endocytosis to be delivered to endosomal TLR4. Nevertheless, perturbation of 1Z105-induced Ifnb1 expression by endocytosis inhibitors (Fig. 2) and concomitant induction of LPS- and 1Z105-induced Ifnb1 expression (Appendix Fig. S5) suggests that 1Z105 is actively trafficked to endosomal compartments where it activates TLR4-TRAM-TRIF signaling
